CUL4A: innate immunity interactions
Curated in InnateDB. Organism: Homo sapiens.

- AMBRA1 interacts with CUL4A (physical association). affinity chromatography technology, PMID 21145461; affinity chromatography technology, PMID 19295130; anti tag coimmunoprecipitation, epithelial cell, embryonic kidney cell line, PMID 21145461
- CAND1 interacts with CUL4A (physical association). anti tag coimmunoprecipitation, epithelial cell, cervical cancer cell line, PMID 12609982; affinity chromatography technology, PMID 16964240; affinity chromatography technology, PMID 15448697; affinity chromatography technology, PMID 12609982; affinity chromatography technology, PMID 21249194; affinity chromatography technology, PMID 19295130; affinity chromatography technology, PMID 22474075; affinity chromatography technology, PMID 17079684; affinity chromatography technology, PMID 21145461; affinity chromatography technology, PMID 18606781; affinity chromatography technology, PMID 12504026; affinity chromatography technology, PMID 12504025; affinity chromatography technology, PMID 22405651
- COPS5 interacts with CUL4A (physical association). affinity chromatography technology, PMID 19615732; affinity chromatography technology, PMID 16964240; affinity chromatography technology, PMID 21145461; affinity chromatography technology, PMID 17079684; affinity chromatography technology, PMID 18606781; affinity chromatography technology, PMID 22474075; affinity chromatography technology, PMID 19295130; anti tag coimmunoprecipitation, epithelial cell, embryonic kidney cell line, PMID 21145461
- COPS6 interacts with CUL4A (physical association). affinity chromatography technology, PMID 16964240; affinity chromatography technology, PMID 19615732; affinity chromatography technology, PMID 22474075; affinity chromatography technology, PMID 21145461; affinity chromatography technology, PMID 18606781; affinity chromatography technology, PMID 17079684; affinity chromatography technology, PMID 19295130; anti tag coimmunoprecipitation, epithelial cell, embryonic kidney cell line, PMID 21145461
- CUL4A interacts with CRBN (physical association). affinity chromatography technology, PMID 16964240; affinity chromatography technology, PMID 20223979; affinity chromatography technology, PMID 21145461; anti tag coimmunoprecipitation, epithelial cell, embryonic kidney cell line, PMID 21145461
- CUL4A interacts with DCAF11 (physical association). affinity chromatography technology, PMID 16964240; affinity chromatography technology, PMID 19295130; affinity chromatography technology, PMID 21145461; affinity chromatography technology, PMID 17079684; anti tag coimmunoprecipitation, epithelial cell, embryonic kidney cell line, PMID 21145461
- CUL4A interacts with DCAF16 (physical association). affinity chromatography technology, PMID 21145461; affinity chromatography technology, PMID 19295130; anti tag coimmunoprecipitation, epithelial cell, embryonic kidney cell line, PMID 21145461
- CUL4A interacts with ERCC8 (physical association). affinity chromatography technology, PMID 12732143; affinity chromatography technology, PMID 21145461; affinity chromatography technology, PMID 22902626; anti tag coimmunoprecipitation, epithelial cell, embryonic kidney cell line, PMID 21145461
- CUL4A interacts with NEDD8 (physical association). affinity chromatography technology, PMID 16964240; affinity chromatography technology, PMID 16620772; affinity chromatography technology, PMID 18274552; affinity chromatography technology, PMID 12481031; affinity chromatography technology, PMID 21145461; affinity chromatography technology, PMID 18247557; affinity chromatography technology, PMID 22474075; affinity chromatography technology, PMID 19295130; affinity chromatography technology, PMID 16503656; anti tag coimmunoprecipitation, epithelial cell, embryonic kidney cell line, PMID 21145461; affinity chromatography technology, PMID 24654937; affinity chromatography technology, PMID 19617556
- CUL4A interacts with TSC1 (physical association). anti tag coimmunoprecipitation, kidney cell line, PMID 18381890; coimmunoprecipitation, epithelial cell, osteosarcoma cell line, PMID 18381890
- DCAF12 interacts with CUL4A (physical association). affinity chromatography technology, PMID 16964240; affinity chromatography technology, PMID 21145461; anti tag coimmunoprecipitation, epithelial cell, embryonic kidney cell line, PMID 21145461
- DCAF4 interacts with CUL4A (physical association). affinity chromatography technology, PMID 16964240; affinity chromatography technology, PMID 21145461; anti tag coimmunoprecipitation, epithelial cell, embryonic kidney cell line, PMID 21145461
- DCAF5 interacts with CUL4A (physical association). affinity chromatography technology, PMID 16964240; affinity chromatography technology, PMID 21145461; anti tag coimmunoprecipitation, epithelial cell, embryonic kidney cell line, PMID 21145461
- DCAF6 interacts with CUL4A (physical association). affinity chromatography technology, PMID 16964240; affinity chromatography technology, PMID 21145461; affinity chromatography technology, PMID 19295130; anti tag coimmunoprecipitation, epithelial cell, embryonic kidney cell line, PMID 21145461
- DCAF8 interacts with CUL4A (physical association). affinity chromatography technology, PMID 19295130; affinity chromatography technology, PMID 21145461; anti tag coimmunoprecipitation, epithelial cell, embryonic kidney cell line, PMID 21145461
- DDA1 interacts with CUL4A (physical association). affinity chromatography technology, PMID 16964240; affinity chromatography technology, PMID 21145461; affinity chromatography technology, PMID 19295130; affinity chromatography technology, PMID 17452440; anti tag coimmunoprecipitation, epithelial cell, embryonic kidney cell line, PMID 21145461
- DDB2 interacts with CUL4A (physical association). affinity chromatography technology, PMID 17041588; affinity chromatography technology, PMID 15811626; affinity chromatography technology, PMID 16964240; affinity chromatography technology, PMID 16473935; affinity chromatography technology, PMID 11564859; affinity chromatography technology, PMID 18593899; affinity chromatography technology, PMID 22118460; affinity chromatography technology, PMID 20368362; affinity chromatography technology, PMID 12732143; affinity chromatography technology, PMID 16260596; affinity chromatography technology, PMID 21145461; affinity chromatography technology, PMID 17079684; affinity chromatography technology, PMID 17626091; affinity chromatography technology, PMID 19295130; affinity chromatography technology, PMID 17609381; affinity chromatography technology, PMID 10585395; anti tag coimmunoprecipitation, epithelial cell, embryonic kidney cell line, PMID 21145461
- DTL interacts with CUL4A (physical association). affinity chromatography technology, PMID 17041588; affinity chromatography technology, PMID 21145461; affinity chromatography technology, PMID 23478441; affinity chromatography technology, PMID 23555860; anti tag coimmunoprecipitation, epithelial cell, embryonic kidney cell line, PMID 21145461
- FBXW5 interacts with CUL4A (physical association). anti tag coimmunoprecipitation, kidney cell line, PMID 18381890; affinity chromatography technology, PMID 18381890; affinity chromatography technology, PMID 17079684; affinity chromatography technology, PMID 22910413
- TRPC4AP interacts with CUL4A (physical association). affinity chromatography technology, PMID 16964240; affinity chromatography technology, PMID 20551172; affinity chromatography technology, PMID 21145461; anti tag coimmunoprecipitation, epithelial cell, embryonic kidney cell line, PMID 21145461
- TSC2 interacts with CUL4A (physical association). coimmunoprecipitation, epithelial cell, osteosarcoma cell line, PMID 18381890
- VPRBP interacts with CUL4A (physical association). affinity chromatography technology, PMID 18606781; affinity chromatography technology, PMID 17079684; affinity chromatography technology, PMID 17609381; affinity chromatography technology, PMID 21145461; affinity chromatography technology, PMID 19295130; affinity chromatography technology, PMID 17630831; anti tag coimmunoprecipitation, epithelial cell, embryonic kidney cell line, PMID 21145461
- WDTC1 interacts with CUL4A (physical association). affinity chromatography technology, PMID 16964240; affinity chromatography technology, PMID 21145461; anti tag coimmunoprecipitation, epithelial cell, embryonic kidney cell line, PMID 21145461